# Monoalkylglycero-3-phosphocholine

SwissLipids class SLM:000055201.
Abbreviation: LPC(O-)
Synonyms: Lysophosphatidylcholine (O-)
Parent class: Glycerophosphocholines
Formula: C8H19NO6PR
SMILES: C[N+](C)(C)CCOP([O-])(=O)OCC(CO[*])O[*]
ChEBI: CHEBI:78196
Subclasses: 1-O-alkylglycero-3-phosphocholine; 1-O-(alk-1-enyl)-glycero-3-phosphocholine
Lipid structures in the class: 57